PDE3B
Organism: Homo sapiens
Protein name: cGMP-inhibited 3',5'-cyclic phosphodiesterase 3B

Ligands in cell-cell communication lists:
1. Cyclic GMP: listed by MEBOCOST; metabolite enzyme